CDK5RAP3 (CDK5 regulatory subunit associated protein 3)
Signalling relations curated in SPIKE. Organism: Homo sapiens.

- Downstream: CDK5RAP3 activates (+) CDK1 by physical interaction [Jiang 2009, PMID 19223857]
- Downstream: CDK5RAP3 inhibits (-) CHEK1 by physical interaction [Jiang 2009, PMID 19223857]
- Interacts with: ARL1 (Y2H) [PMID 17145710, 17353931]; SMNDC1 (Y2H) [PMID 17145710, 17353931]; JUP (Y2H) [PMID 17145710, 17353931]; DDRGK1 (Y2H) [PMID 17145710, 17353931]; KHK (Y2H) [PMID 17145710, 17353931]; DISC1 (Y2H) [PMID 17043677, 17145710]; IGKC (Y2H) [PMID 17145710, 17353931]; IGHA1 (Y2H) [PMID 17145710, 17353931]; DHX36 (Y2H) [PMID 17145710, 17353931]; OTUD4 (Y2H) [PMID 17145710]; SRPRB (IP) [PMID 16169070]; UFM1 (Y2H) [PMID 17145710, 17353931]; Tubulin gamma (IP) [PMID 21465471]; UFC1 (Y2H) [PMID 17145710, 17353931]; WWC3 (Y2H) [PMID 17145710, 17353931]; PRKAB1 (Y2H) [PMID 17145710, 17353931]; BANF1 (Y2H) [PMID 17145710, 17353931]; UFL1 (Y2H) [PMID 17145710, 17353931]; CRMP1 (IP) [PMID 16169070]; SCGB3A1 (IP) [PMID 17353931]; RELA (IP) [PMID 17785205]; DMBT1 (Y2H) [PMID 17145710, 17353931]; LTF (IP) [PMID 17353931]